Pathway figure: Targeting PANoptosis for cancer therapy
Paper: PANoptosis: bridging apoptosis, pyroptosis, and necroptosis in cancer progression and treatment. Jie Gao, et al. Cancer Gene Ther. 2024 Mar 29;31(7). PMC11257964, F4
Text mining of the figure suggests these Homo sapiens genes: RIPK3, RIPK1, ZBP1, FADD, NLRP3, GSDME, MLKL, GSDMD

Caption: PANoptosis can occur in response to cellular stress or certain microbial infections, such as the IAV. When specific sensors, like ZBP1 are triggered, the assembly of the PANoptosome is formally initiated. This, in turn, promotes the activation of effectors, including the GSDMD/GSDME, caspase-3/7, and MLKL, and ultimately leads to inflammatory cell death as well as the release of DAMPs and PAMPs. The process of PANoptosis is an intricate form of cell death whose mechanism is regulated by several crucial components. These parts come from important members of the apoptosis, pyroptosis, and necroptosis signaling pathways, including ZBP1, the caspase family, NLRP3, RIPK1, and RIPK3. Targeting these regulatory molecules in the PANoptosis signaling pathway is promising for the treatment of certain diseases, especially cancer. Other methods, such as the utilization of nanoparticles to activate PANoptosis, have also been demonstrated to possess therapeutic potential
